Reaction: hexan-1-ol (MNXM18358) + NADP(+) (MNXM5) = (3Z)-hexenal (MNXM734892) + NADPH (MNXM738702)
Not balanced or not checked.

The same reaction in each source database:
- ModelSEED: NADP + hexanol = NADPH + 3 H+ + 3-Hexenal

Names: alcohol dehydrogenase [NAD(P)+]; ALCOHOL-DEHYDROGENASE-NADP+-RXN.c.metaexp.CIS-3-HEXENAL_HEXANOL-CMPD_NADP_NADPH; alcohol dehydrogenase [NAD(P)]; alcohol:NAD(P)+ oxidoreductase; aldehyde reductase (NADPH/NADH); retinal reductase; alcohol dehydrogenase [NAD(P)(+)]
EC numbers: 1.1.1.71 (alcohol dehydrogenase [NAD(P)(+)])
Source identifiers: ModelSEED rxn35744
MetaNetX MNXR181080
